Text mining of the figure suggests these Homo sapiens genes: MAPK14, MAPK11, MAPK12, IKBKG, AKT2, PIK3CG, MAPK13, PIK3CD, AKT3, AKT1, PIK3R3, GRM5, PIK3R5, PIK3CA, IKBKB, CHUK, PIK3R4, PIK3CB, PIK3R6, IL6, CCR5, CXCR4

Caption: Treatment of astrocytes with gp120 results in the binding of gp120 by the CCR5 or CXCR4 chemokine receptors and the subsequent activation of PI3K/Akt and p38-MAPK. The activation of these two pathways may lead to increased activation of NF-κB. The activated NF-κB then translocates into the nucleus and increases the transcription of IL-6. Treatment of astrocytes with MA results in activation of metabotropic glutamate receptor 5 (mGluR5). The mechanism of mGluR5 activation by MA is unclear, but one possibility is that the increase in extracellular glutamate caused by MA treatment may activate the receptor. mGluR5 then activates the PI3K/Akt pathway which can lead to activation of NF-κB and increased expression of IL-6. Thus, gp120 and MA can induce higher expression levels of IL-6 as compared to the levels observed in the presence of either agent alone.
Paper: Synergistic Cooperation between Methamphetamine and HIV-1 gsp120 through the P13K/Akt Pathway Induces IL-6 but not IL-8 Expression in Astrocytes. Ankit Shah, et al. PLoS One. 2012;7(12):e52060. PMC3522628, Figure 9
Pathway figure: Synergistic Cooperation between Methamphetamine and HIV-1 gsp120 through the P13K/Akt Pathway Induces IL-6 but not IL-8 Expression in Astrocytes
